Transport systems of one family in the Transporter Classification Database (Putative transport proteins).

Coat protein of Alteromonas phage P24 of 195 aas and 1 TMS. It dimerizes to mediate transport from the ER to the goli apparatus (Pannwitt et al. 2019).
Example: Coat protein of Alteromonas phage P24
Protein: AZU97346.1 - coat protein - Alteromonas phage P24

Uncharacterized protein of 197 aas.
Example: UP of Paraglaciecola psychrophila
Protein: WP_007636456.1 - hypothetical protein - Paraglaciecola psychrophila

Uncharacterized P22-like coat protein of 201 aas.
Example: UP of uncultured Mediterranean phage uvMED
Protein: BAR29194.1 - P22-like coat protein - uncultured Mediterranean phage uvMED

Uncharacterized protein of 194 aas
Example: UP of Pseudomonas fluorescens
Protein: WP_042559960.1 - hypothetical protein - Pseudomonas fluorescens

Uncharacterized protein of 203 aas
Example: UP of Vibrio ishigakensis
Protein: GAM63666.1 - hypothetical protein JCM19232_2646 - Vibrio ishigakensis

Uncharacterized protein of 201 aas
Example: UP of Zavarzinella formosa
Protein: WP_020476266.1 - hypothetical protein - Zavarzinella formosa

AIM24 family protein of 273 aa
Example: AIM24 family protein of Butyricicoccus pullicaecorum
Protein: WP_087373909 - WP_087373909.1 AIM24 family protein - Butyricicoccus pullicaecorum

Uncharacterized TIGR00266 family protein of 254 aa
Example: UP of Anaerolineales bacterium
Protein: TET83512.1 - TIGR00266 family protein - Anaerolineales bacterium

Uncharacterized AIM24 family protein of 231 aa
Example: UP of Methanolobus psychrophilus
Protein: WP_015052797.1 - AIM24 family protein - Methanolobus psychrophilus

Uncharacterized protein of 240 aas
Example: UP of Chlamydomonas reinhardtii
Protein: XP_001702091.1 - predicted protein, partial - Chlamydomonas reinhardtii

Uncharacterized DUF124 protein of 266 aas
Example: UP of Penicillium brasilianum
Protein: CEJ57270.1 - Putative DUF124 domain protein - Penicillium brasilianum - 3 TMS

Uncharacterized DUF2510 domain-containing protein of 285 aa.
Example: UP of Actinobacterium LLX17
Protein: WP_023647193 - WP_023647193.1 AIM24 family protein - actinobacterium LLX17

Together, these records describe The Alteromonas phage P24 Coat Protein (P24CP) Family (TC 9.B.354).